Organism: Homo sapiens
Source: CollecTRI
Content: signed transcription factor to target gene interactions collected from curated and text-mined resources

Repressed targets (6):
- SERPINE1 (serpin family E member 1): TRRUST; PMID 19524896
- SOX3 (SRY-box transcription factor 3): ExTRI, NTNU curated, TRRUST; PMID 22293114
- FSHB (follicle stimulating hormone subunit beta): ExTRI, NTNU curated; PMID 21659477
- ACTG2 (actin gamma 2, smooth muscle): GEREDB; PMID 15153551
- CDKN1A (cyclin dependent kinase inhibitor 1A): ExTRI, NTNU curated; PMID 18210215
- ELN (elastin): GEREDB; PMID 18441095

Targets with no sign in the literature, counted as activated by default (6):
- KRAS (KRas proto-oncogene, GTPase): ExTRI; PMID 11226163
- NODAL (nodal growth differentiation factor): GEREDB; PMID 18816846
- RARB (retinoic acid receptor beta): ExTRI; PMID 19255510
- TGFB1 (transforming growth factor beta 1): NTNU curated; PMID 16284942
- ELAVL1 (ELAV like RNA binding protein 1): ExTRI; PMID 21649584
- HTT (huntingtin): ExTRI; PMID 18926818

Transcription factor: TGIF1 (TGFB induced factor homeobox 1)
